Alpha-1,2 mannosyltransferase KTR1 (KTR1, YOR099W, UniProt P27810)

Organism: Saccharomyces cerevisiae S288C
EC: 2.4.1.-
Location: Golgi apparatus membrane; Single-pass type II membrane protein
General function: Involved in mannosyltransferase activity
Specific function: Mannosyltransferase that transfers a mannose residue from GDP-mannose to a range of acceptors in vitro

Reactions
Beta-1,4-D-Mannosylchitobiosyldiphosphodolichol + Guanosine diphosphate mannose => alpha-D-mannosyl-beta-D-mannosyldiacetylchitobiosyldiphosphodolichol + hydron + Guanosine diphosphate

Pathways
N-Glycan biosynthesis (PW002501); N-Glycan biosynthesis (ec00510)

Metabolites
Guanosine diphosphate mannose; Guanosine diphosphate; alpha-D-mannosyl-beta-D-mannosyldiacetylchitobiosyldiphosphodolichol; hydron; beta-D-mannosyldiacetylchitobiosyldiphosphodolichol

Gene Ontology
Component: cell part; membrane
Function: catalytic activity; transferase activity; transferase activity, transferring glycosyl groups; transferase activity, transferring hexosyl groups; mannosyltransferase activity; alpha-1,2-mannosyltransferase activity; glycolipid 2-alpha-mannosyltransferase activity
Process: metabolic process; macromolecule metabolic process; macromolecule modification; protein modification process; protein amino acid glycosylation

References
PMID 1541391, PMID 9200815, PMID 9169874, PMID 9020857, PMID 14562106, PMID 19756047